# Barbamide
KEGG compound C15693

## Properties
- Formula: C20H23Cl3N2O2S
- Exact mass: 460.0546
- Mol weight: 461.83
- Sequence: 0 Leu  1 Man  2 Phe  3 Cys
- Type: PKNRP
- Organism: Lyngbya majuscula
- Gene: 0 BarD [UP:Q8GAQ6] BarA [UP:Q8GAR0] BarC [UP:Q8GAQ7] BarE [UP:Q8GAQ5]; 1 BarF [UP:Q8GAQ4]; 2-3 BarG [UP:Q8GAQ3]

## Cross-references
- PubChem: 47205019
- ChEBI: 80028
- KNApSAcK: C00027918
- J-GLOBAL: J652.849J
